Organisms with evidence: Avena strigosa, Arabidopsis thaliana
Source: MetaCyc

Steps:
1. des-acyl avenacin A + anthraniloyl-O-glucopyranose => des-methyl avenacin A-1 + D-glucopyranose (EC 2.3.1.-)
   enzyme: SCPL anthraniloyl-O-glucose desacyl-avenacin A acyltransferase, gene not recorded (protein large subunit SCPL1 + small subunit SCPL1)
   enzyme: des-acyl avenacin A acylglucoside ltransferase [Avena strigosa], encoded by SAD7
2. UDP-α-D-glucose + anthranilate => anthraniloyl-O-glucopyranose + UDP (EC 2.4.1.-)
   enzyme: UDP-glucose: anthranilate glucosyltransferase [Avena strigosa], encoded by SAD10 (C4MF47), UGT74H6 (C4MF58)
   enzyme: anthranilate glucosyltransferase [Arabidopsis thaliana], encoded by AT2G43820 (At2g43820)

Genes (4): SAD7, SAD10, AT2G43820, UGT74H6

The pathway described above is: des-methyl avenacin A-1 biosynthesis

Identifier: PWY-7475
Pathway class: Triterpenoid Biosynthesis
Part of: superpathway of avenacin A biosynthesis
Linked pathways: des-acyl avenacin A -> avenacin A-1 biosynthesis
Expected taxonomic range: Avena
Expected taxonomic range: Avena
